Increase, Caspase transcription (F3)
Key event 1779, AOP-Wiki

Level of organisation: Molecular
Upstream events: Decrease, Heritable DNA methylation (F3)
Downstream events: Increase, Oocyte apoptosis (F3); Increase, Ovarian somatic cell apoptosis (F3)

Part of:
- DNA methyltransferase inhibition leading to transgenerational effects (1) (AOP 340, as key event)
- DNA methyltransferase inhibition leading to transgenerational effects (2) (AOP 341, as key event)